Possible Homo sapiens genes, matched automatically to the figure's text: BAX, BAD, GSK3B, BDNF, ECE1

Caption: Modulation of PKC-mediated pathways by EGCG in Alzheimer’s disease. EGCG can induce the activation of PKC pathways (1), specifically the isoform PKCζ (2) that enhances long-term memory (3), PKCα (4) that results in an increase in memory function (5) and PKCε (6) that activates BDNF factor (7), promoting synaptogenesis (8), neuronal survival (9), Ca2+ liberation (10) and changes of synaptic structures (11), altogether promoting neuroprotection (12). The generation of Aβ produces Aβ plaques (13), promoting neurodegeneration processes (14). Aβ also inhibits the PKC pathway (15) and RACK (16), whose receptors are required to activate PKC (17), and blocks BDNF (18). Moreover, the isoforms PKCα and PKCε activate α-secretase (19), promoting the generation of sAPPα (20) that inhibits Aβ production (21). PKCε activates ECE1 (22), which degrades Aβ (21). The activation of the PKC pathway inhibits GSK3β (23), which is involved in tau hyperphosphorylation (24) that finally leads to neurodegeneration processes (14). EGCG produces the reduction in protein Bax (25) and promotes the degradation of protein Bad (26) through the proteasomal system (27).
Paper: Alzheimer’s Disease and Green Tea: Epigallocatechin-3-Gallate as a Modulator of Inflammation and Oxidative Stress. Víctor Valverde-Salazar, et al. Antioxidants (Basel). 2023 Jul;12(7):1460. PMC10376369, F5
Pathway figure: Alzheimer’s Disease and Green Tea: Epigallocatechin-3-Gallate as a Modulator of Inflammation and Oxidative Stress
